1 reaction in ModelSEED biochemistry, ordered through shared intermediates.

1. NAD + CoA + ACTN <=> NADH + Acetyl-CoA + H+ + Acetaldehyde
  acetyl-CoA:acetoin O-acetyltransferase, rxn09953; EC 2.3.1.190; dG'0 -0.4 +/- 0.7 kcal/mol (eQuilibrator)

Name of this MetaCyc pathway: acetoin degradation
Classes: Carbohydrate Degradation; Degradation/Utilization/Assimilation